MNXR153674: CTP:alpha-D-glucose-1-phosphate cytidylyltransferase

Reaction: CTP (MNXM1103718) + alpha-D-glucose 1-phosphate (MNXM1364214) + H(+) (MNXM1) = diphosphate (MNXM11) + CDP-alpha-D-glucose (MNXM731662)
Mass and charge balanced.
Compounds:
- CTP (MNXM1103718; chebi:37563), C9H12N3O14P3, charge -4, SMILES NC1=NC(=O)N([C@@H]2O[C@H](COP(=O)([O-])OP(=O)([O-])OP(=O)([O-])[O-])[C@@H](O)[C@H]2O)C=C1
- alpha-D-glucose 1-phosphate (MNXM1364214; chebi:58601), C6H11O9P, charge -2, SMILES O=P([O-])([O-])O[C@H]1O[C@H](CO)[C@@H](O)[C@H](O)[C@H]1O
- H(+) (MNXM1; mnx:PROTON), H, charge 1, SMILES [H+]
- diphosphate (MNXM11; chebi:33019), HO7P2, charge -3, SMILES [H]OP(=O)([O-])OP(=O)([O-])[O-]
- CDP-alpha-D-glucose (MNXM731662; chebi:137927), C15H23N3O16P2, charge -2, SMILES NC1=NC(=O)N([C@@H]2O[C@H](COP(=O)([O-])OP(=O)([O-])O[C@H]3O[C@H](CO)[C@@H](O)[C@H](O)[C@H]3O)[C@@H](O)[C@H]2O)C=C1
EC numbers: 2.7.7.33 (glucose-1-phosphate cytidylyltransferase)

The same reaction in each source database:
- KEGG R00956 (CTP:alpha-D-glucose-1-phosphate cytidylyltransferase): CTP + D-Glucose 1-phosphate <=> Diphosphate + CDP-glucose
- MetaCyc 2.7.7.33-RXN: H+ + alpha-D-glucopyranose 1-phosphate + CTP <=> CDP-alpha-D-glucose + diphosphate
- Rhea 18213: alpha-D-glucose 1-phosphate + CTP + H(+) = CDP-D-glucose + diphosphate
- ModelSEED rxn00702 (CTP:alpha-D-glucose-1-phosphate cytidylyltransferase; CDP glucose pyrophosphorylase; CTP:D-glucose-1-phosphate cytidylyltransferase; R00956; cytidine diphosphate glucose pyrophosphorylase; cytidine diphosphate-D-glucose pyrophosphorylase; cytidine diphosphoglucose pyrophosphorylase; glucose-1-phosphate cytidylyltransferase): CTP + Glucose-1-phosphate = PPi + CDP-glucose
